CD48: innate immunity interactions
Curated in InnateDB. Organism: Homo sapiens.

- FLOT1 interacts with CD48 (physical association). anti bait coimmunoprecipitation, T cell, peripheral blood mononuclear cell, PMID 17634952